SynGO synapse annotation of Cnih2
Organism: Rattus norvegicus
Type: Gene Ontology causal activity model
Rationale: CNIH-2 is a multipass transmembrane protein highly expressed in the hippocampus which associates with synaptic and extrasynaptic AMPA receptors. Biochemical fractionation from adult rat forebrain shows CNIH-2 is concentrated in the postsynaptic density (Figure 5B). Surface biotinylation and western blot analysis of hippocampal slices demonstrates CNIH-2 is localized to the cell surface (Supplemental Figure S4). In cultured hippocampal neurons, endogenous CNIH-2 show a punctate distribution along dendrites and in dendritic spines which colocalize with GluA1 and TARPs (Figure 5E-F). CNIH-2 antibody: The authors generated antibodies to CNIH-2 and demonstrate its specificity by western blot analysis of lysates from (1) CNIH-2 transfected HEK cells and (2) adult mouse hippocampal tissue (Figure 5A) and immunostaining of CNIH-2 shRNA transfected neurons (Supplemental Figure S6). 8/12/2017 Pim - Integration of the biochemical enrichment in the PSD fractions, colocalization with GluA1 and TARP at the tip of dendritic spines, and the localization to the cell surface together justify term 'integral component of postsynaptic density membrane (GO:0099061)'.. Experimental description: Fig.5D: Biochemical fractionation: Ten rat forebrains Supplemental Figure S6: Slice Biotinylation Rat hippocampal slices (400 mm) Fig.5E/F: Immunostaining: Primary cultures of rat hippocampal neurons (Kato et al., 2008)... hippocampi dissected from E19 Wistar rat embryos...staining DIV >17 cDNA Cloning: All GluA cDNAs are flip splice variants unless indicated. All GluA and TARP cDNAs were derived from human except for GluA2, which was cloned from rat. shRNA producing plasmids and lentiviral particles were purchased from Sigma-Aldrich. (#1:TRCN0000109842, #2: TRCN0000109844).

Annotated activities:
1. activity of Cnih2 [cell fractionation, cell-based assay, confocal microscopy, immunodetection assay, qualitative western immunoblotting: PMID 21172611]
   occurs in: postsynaptic density membrane (part of glutamatergic synapse (part of hippocampal formation)) [PMID 21172611]
2. activity of Cnih2 [cell fractionation, cell-based assay, confocal microscopy, immunodetection assay, qualitative western immunoblotting: PMID 21172611]
   occurs in: postsynaptic density membrane (part of glutamatergic synapse (part of forebrain)) [PMID 21172611]

Gene products: Cnih2